ANKRD6 (Homo sapiens): relations recorded in Comparative Toxicogenomics Database
Gene-to-gene relations here were derived automatically, often by joining two papers through a shared chemical. They need not mean that one gene acts on the other.

ANKRD6 has its expression controlled by NOG [PMID 27188386].
ANKRD6 is affected by Arsenic Trioxide [PMID 27829220]; N(alpha)-methyl-L-tryptophan [PMID 31054353]; aflatoxin B1 [PMID 27153756]; aristolochic acid A [PMID 33212167]; benzo[a]pyrene [PMID 20064835, 27901495]; bisphenol F [PMID 31601247]; dorsomorphin [PMID 27188386]; entinostat [PMID 27188386]; fulvestrant [PMID 31601247]; lead(0) [PMID 37386098]; methylmercury chloride [PMID 28001369]; nickel sulfate [PMID 22714537]; permethrin [PMID 37047231]; phenylmercury acetate [PMID 26272509, 27188386]; sunitinib [PMID 31533062]; tert-butyl hydroperoxide [PMID 15336504]; trichostatin A [PMID 24935251, 26272509, 27188386]; valproic acid [PMID 19101580, 23179753, 24383497, 24935251, 25979313, 26272509 and 2 more]; zebularine [PMID 19194470].